dimethylmonothioarsinic acid
Homo sapiens, Comparative Toxicogenomics Database, MeSH C518667

Dimethylmonothioarsinic acid results in decreased expression of mRNA:
- AQP3, CCDC88C, CLCA4, DHRS11, GPR141, MYB, NAA80, P2RY2, PIGR, PPP1R12B, RAPGEFL1, RFXAP, SLC2A1, SREBF1, THBS2, ZMYM3 (PMID 38630284)

Dimethylmonothioarsinic acid results in increased expression of mRNA:
- ADM, AKR1C3, AQP9, ATF3, CHAC1, CITED2, DUSP1, FADS3, FTL, JMY, NCF2, SLC2A5 (PMID 38630284)

Dimethylmonothioarsinic acid results in increased cleavage of protein:
- BID (PMID 30262279)
- CASP3 (PMID 38630284)

Dimethylmonothioarsinic acid results in increased activity of protein:
- CASP8, CASP9 (PMID 30262279)

Dimethylmonothioarsinic acid results in increased expression of protein:
- ATF3 (PMID 38630284)

Dimethylmonothioarsinic acid results in increased phosphorylation of protein:
- MLKL (PMID 38630284)

Interactions in context:
- dimethylmonothioarsinic acid affects the expression of and affects the cleavage of BAX protein (PMID 30262279)
- dimethylmonothioarsinic acid co-treated with and results in decreased stability of Tetrachlorodibenzodioxin co-treated with and results in decreased stability of CYP1A1 protein (PMID 38403205)
- dimethylmonothioarsinic acid inhibits the reaction [Tetrachlorodibenzodioxin results in increased expression of and results in increased activity of CYP1A1 protein] (PMID 38403205)
- dimethylmonothioarsinic acid inhibits the reaction [Tetrachlorodibenzodioxin results in increased expression of CYP1A1 mRNA] (PMID 38403205)
- dimethylmonothioarsinic acid inhibits the reaction [Tetrachlorodibenzodioxin results in increased expression of and results in increased activity of CYP1A2 protein] (PMID 38403205)

Effects on cell and tissue processes:
- dimethylmonothioarsinic acid results in increased apoptotic process, in Liver, Stem Cells, Cell Line (PMID 30262279)
- Buthionine Sulfoximine affects the reaction [dimethylmonothioarsinic acid affects cell death], in Liver, Stem Cells, Cell Line (PMID 30262279)
- dimethylmonothioarsinic acid affects cell death, in Liver, Stem Cells, Cell Line (PMID 30262279)
- Ketoconazole affects the reaction [dimethylmonothioarsinic acid affects cell death], in Liver, Stem Cells, Cell Line (PMID 30262279)
- dimethylmonothioarsinic acid results in decreased cellular metabolic process, in Urinary Bladder, Epithelial Cells, Cell Line, Transformed (PMID 38630284)
- dimethylmonothioarsinic acid results in increased cellular response to DNA damage stimulus, in Liver, Stem Cells, Cell Line (PMID 30262279)
- Buthionine Sulfoximine affects the reaction [dimethylmonothioarsinic acid results in increased cysteine-type endopeptidase activity involved in apoptotic process], in Liver, Stem Cells, Cell Line (PMID 30262279)
- dimethylmonothioarsinic acid results in increased cysteine-type endopeptidase activity involved in apoptotic process, in Liver, Stem Cells, Cell Line (PMID 30262279)
- [dimethylmonothioarsinic acid results in increased reactive oxygen species metabolic process] which results in increased abundance of Reactive Oxygen Species, in Urinary Bladder, Epithelial Cells, Cell Line, Transformed (PMID 38630284)
